Reaction: a 5-methyltetrahydrofolate + 3,4,5-trihydroxybenzoate = a tetrahydrofolate + 3-O-methylgallate
Not balanced or not checked.
Compounds:
- a 5-methyltetrahydrofolate (MNXM1101162; metacycM:5-METHYL-THF-GLU-N), C20H23N7O5*, charge -1, SMILES [*]C(=O)CC[C@H](NC(=O)C1=CC=C(NC[C@H]2CNC3=C(C(=O)NC(N)=N3)N2C)C=C1)C(=O)[O-]
- 3,4,5-trihydroxybenzoate (MNXM670; chebi:16918), C7H5O5, charge -1, SMILES O=C([O-])C1=CC(O)=C(O)C(O)=C1
- a tetrahydrofolate (MNXM13027; metacycM:THF-GLU-N), C19H21N7O5*, charge -1, SMILES [*]C(=O)CC[C@H](NC(=O)C1=CC=C(NC[C@H]2CNC3=C(N2)C(=O)NC(N)=N3)C=C1)C(=O)[O-]
- 3-O-methylgallate (MNXM2329; chebi:19950), C8H7O5, charge -1, SMILES COC1=CC(C(=O)[O-])=CC(O)=C1O

The same reaction in each source database:
- MetaCyc: 3-O-methylgallate + a tetrahydrofolate => gallate + a 5-methyltetrahydrofolate

Names: tetrahydrofolate-dependent 3- O-methylgallate O-demethylase; vanillate/3-O-methylgallate O-demethylase
EC numbers: 2.1.1.341 (vanillate/3-O-methylgallate O-demethylase)
Source identifiers: MetaCyc RXN-10892
MetaNetX MNXR116572
